Slc24a5 (MGI:MGI:2677271)
Organism: Mus musculus
Type: Gene Ontology causal activity model

Annotated activities:
- Slc24a5 has calcium, potassium:sodium antiporter activity [PMID 18166528]
- Slc24a5 acts causally upstream of or within monoatomic ion transmembrane transport [PMID 18166528]
- Slc24a5 acts causally upstream of or within negative regulation of melanin biosynthetic process [PMID 18166528]
Other statements:
- Slc24a5 (located in trans-Golgi network) [PMID 18166528]